Reaction: Arginyl-Glycyl-Glycine [side 1] = Arginyl-Glycyl-Glycine [side 2]
Mass and charge balanced. Transport between compartments.

The same reaction in each source database:
- BiGG: Arginyl-Glycyl-Glycine [model boundary] = Arginyl-Glycyl-Glycine [extracellular]

Names: Exchange of ArgGlyGly

Source identifiers: BiGG EX_argglygly_e
MetaNetX MNXR156692
